Redox machinery of Mtb
Mycobacterium tuberculosis WhiB3: A Novel Iron–Sulfur Cluster Protein That Regulates Redox Homeostasis and Virulence. Vikram Saini, et al. Antioxid Redox Signal. 2012 Apr 1;16(7):687-697. PMC3277930, F1

Redox machinery of Mtb. During infection, Mtb encounters redox active compounds that have the capacity to alter or skew intracellular redox balance. Mtb has evolved several mechanisms to maintain redox homeostasis. Mtb utilizes host lipids as a source of carbon in vivo, which are metabolized via the (-oxidation pathway. This leads to the generation of high concentrations of NAD(P)H during the conversion of fatty acids to acetate and propionate. The accumulation of high levels of NAD(P)H causes reductive stress in Mtb (, ). Furthermore, host-generated free radicals such as reactive oxygen species (ROS) and reactive nitrogen species (RNS) are also capable of disturbing Mtb redox balance. However, Mtb counterbalances the stress generated by these radicals primarily via the abundant intracellular redox buffer, mycothiol (MSH). In addition, protein thiols and mycobacterial thioredoxins (Trx) are also involved in detoxifying the adverse effect of free radicals. Another yet uncharacterized redox active molecule, ergothioneine (Erg), is also expected to play a role in detoxification of free radicals and maintaining redox balance. Endogenous byproducts of mycobacterial respiration such as H2O2 and O2•− may react with mycobacterial lipids to generate lipid peroxides. In the presence of iron or copper, these ROS can generate the highly redox active OH•. ROS or RNS such as peroxide, peroxynitrous acid (ONOOH), and peroxynitrite (ONOO-), and compounds such as vitamin C (in the presence of metal ions) may also lead to the production of intramycobacterial OH• that can cause the oxidation of intracellular substrates. Host-generated gases also play a role in inducing mycobacterial redox changes. Mtb has well-defined sensor systems such as the DosS/T/R and WhiB3 signaling pathways, which specifically sense NO, CO, and changes in pO2. CO, NO, and O2 interact with the Dos signaling pathway, leading to the induction of the 47-member Dos regulon. It also leads to the production of the storage lipid TAG, which requires large quantities of NAD(P)H for synthesis. Similarly, WhiB3 also senses and responds to alterations in cytoplasmic NO and O2. Mrx; mycoredoxin, Mtr; mycothiol disulfide reductase.
